SynGO synapse annotation of Snapin
GO-CAM causal activity model. Organism: Mus musculus.
Rationale: Snapin facilitates the synchronization of synaptic vesicle fusion. Snapin null mutant mice show reduced frequency of miniature excitatory postsynaptic currents (mini-EPSCs) and smaller release-ready vesicle pool (RRP) size (Fig.1), snapin deficiency results in EPSCs with multiple peaks and increased rise and decay times, reflecting "desynchronized" SV fusion (Fig.3).. Experimental description: M&M : "Snapin (+/-) breeders were backcrossed with C57/BL6 wild-type **mice** every 3-4 months to maintain well-defined genetic background while minimizing genetic drifts."
Gene products: Snapin

Annotated activities:
1. activity of Snapin [cell-based assay, knockout, patch-clamp recording: PMID 19217378]
   part of: regulation of synaptic vesicle exocytosis (occurs in cerebral cortex) [PMID 19217378]